Organism: Homo sapiens

Regulation collected from pathway and interaction resources:
AR (Androgen receptor) regulates transcription of [this gene product] [HTRIdb; PMID 20610535]
FOXP3 (Forkhead box protein P3) regulates transcription of [this gene product] [HTRIdb; PMID 20554955]
NR1I2 (Nuclear receptor subfamily 1 group I member 2) induces transcription of [this gene product] [HTRI, HTRIdb, DoRothEA confidence D; PMID 19129222]

Intercellular roles and location: intracellular, plasma membrane

Target: TTC7A
Identifier: Q9ULT0
Protein name: Tetratricopeptide repeat protein 7A